Haiman2020 Functional enzyme states in the E.coli glycolytic proteome metabolic model (BioModels MODEL2012150003): Exchange and demand reactions
Organism: Escherichia coli
14 reactions.

Boundary reactions, cytosol, both ways: D-Fructose-6-phosphate; D-Glucose-6-phosphate; Adenosine diphosphate; Adenosine triphosphate; Phosphate; Dihydroxyacetone-phosphate; Glyceraldehyde 3-phosphate; Nicotinamide-adenine-dinucleotide; Nicotinamide-adenine-dinucleotide-reduced; D-Glycerate-3-phosphate; Phosphoenolpyruvate; Pyruvate; Adenosine monophosphate; D-Lactate.